Pathway figure: Structure and interacting partners of p62/SQSTM1
Paper: When autophagy meets cancer through p62/SQSTM1. Alexandre Puissant, et al. Am J Cancer Res. 2012;2(4):397-413. PMC3410580, Figure 2
Text mining of the figure suggests these Homo sapiens genes: MTOR, NBR1, TRAF6, KEAP1

Caption: Structure and interacting partners of p62/SQSTM1. The structure of p62/SQSTM1 is composed of domains required for its interaction with autophagic machinery and with signaling pathways involved in the antioxidant response, inflammation, metabolism and, ultimately, in cancer. The N-terminal Phox and Bpem1 (PB1, aa. 21-103) domain is responsible for the self-oligomerization of p62 or the heterodimerization with the p62 homolog protein NBR1. This PB1 domain is also involved in the binding of p62 to atypical PKC (aPKC) or to ERK1. Next, the central zing finger ZZ domain (aa. 128-163) and the TRAF6-binding domain (TBD, aa. 225-250) interact with RIP1 and TRAF6, respectively, to regulate the NFkB pathway. Between these two domains is the region that interacts with the Raptor protein, which is involved in the activation of the metabolic kinase mTOR. Through the C-terminal LC3-interacting region (LIR, aa. 321-345) and ubiquitin-associated domain (UBA, aa.386-440), p62 links the autophagic machinery to ubiquitinated protein substrates to promote the selective degradation of these substrates. The affinity of the UBA domain for ubiquitinated lysine residues is modulated by caseine kinase 2 (CK2)-mediated phosphorylation of serine 403. Finally, the Keap-interacting region (KIR, aa. 346-359) binds Keap1 to induce the nuclear translocation of the NRF2 transcription factor engaged in the antioxidant response.
